Cytochrome-c-L-methionine (cpd26775) in ModelSEED biochemistry

formula C5H10NOR2S, charge 1; SMILES *[NH2+][C@@H](CCSC)C(*)=O

Synonyms: -Met-; F-actin-L-methionine-44; F-actin-L-methionine-47; L-methionine residue; L-methionyl; M; Met; Protein L-methionine

MetaCyc Cytochrome-c-L-methionine, F-actin-L-methionine-44, F-actin-L-methionine-47; ChEBI 16044

Consumed in:
- S-Adenosyl-L-methionine + Cytochrome-c-L-methionine <=> S-Adenosyl-homocysteine + Cytochrome-c-S-methyl-methionine (rxn17406, EC 2.1.1.123)
- NADPH + O2 + H+ + Cytochrome-c-L-methionine <=> H2O + NADP + Protein-L-methionine-R-S-oxides (rxn41695, EC 1.14.13.225)